SynGO synapse annotation of Vezt
Organism: Mus musculus
Type: Gene Ontology causal activity model
Rationale: Figure 2A, Vezatin labels all stages of spine differentiation. Insets, Higher magnifications of a filopodium (arrowhead) and a thin spine (left). A stubby (arrow) and a mushroom-like (arrowhead) are shown on the right (top and bottom insets). Figure 2B, Confocal images showing that Vezatin (green) and PSD95 (red) colocalize (yellow) at spine heads. Figure 2C. Vezatin extends beyond the PSD95/PSD margin toward the neck of the spine: snapshot of a confocal spine 3D reconstruction (21 DIV).. Experimental description: "Primary neuronal culture, immunostaining, and confocal analysis of spines. Culture and immunostaining of hippocampal neurons from E18.5 mouse embryos were adapted from Danglot et al. (2003)." "To investigate Vezatin distribution within spine in mature neurons, we colabeled cultured hippocampal neurons at 21 DIV with Vezatin and PSD95, a marker of the postsynaptic density (PSD)" "Mouse monoclonal antibodies were as follows ... anti-PSD95 (MA1-046), 1:250 (Affinity BioReagents)" "Primary antibodies and dilution used were the following: affinity-purified rabbit (L1121) polyclonal antibodies directed against the mouse Vezatin His-tagged C-terminal region (aa 350-617) was raised in 2006 in collaboration with Professor Christine Petit (Pasteur Institute, Collège de France, INSERM UMRS587, Paris, France). Its specificity was previously demonstrated by antigenic preadsorption using Western blotting of brain and testis extracts and immunocytochemistry on PFA/post-methanol fixed testis cryosections (Hyenne et al., 2007a, 2007b) and further used by Balhoul et al. (2009)."
Gene products: Vezt

Annotated activities:
1. activity of Vezt [cell-based assay, confocal microscopy, immunodetection assay: PMID 22745500]
   occurs in: postsynapse (part of hippocampal formation) [PMID 22745500]